Caption: Stigmasterol biosynthesis and the phylogenetic relationship of CYP710A-like homologs. (A) The biosynthetic pathway of plant sterols leading to stigmasterol. Stigmasterol synthesis starts from acetate followed by a series of steps. Plants produce a mixture of sterols, in addition to stigmasterol, including campesterol (24-methyl) and sitosterol. The enzyme, sterol C-22 desaturase, catalyzes the conversion of sitosterol to stigmasterol. Campesterol is the preferred precursor of brassinosteroids (BR). Dashed arrows indicate multiple steps and solid arrows denote single step in the pathway. HMGS, 3-hydroxy-3-methylglutaryl-CoA synthase; HMGR, 3-hydroxy-3-methylglutaryl-CoA reductase; SQS, squalene synthase; SMT1, sterol methyltransferase 1; SMT2/3, sterol methyltransferase2/3; DWF1, C-24 sterol reductase; CYP710A, sterol C-22 desaturase. (B) A cartoon representation of the mechanism of sterol C-22 desaturase mediated conversion of sitosterol to stigmasterol. The site of desaturation is marked in red circles. (C) Phylogenetic relationship of the CYP710A-like homologs. Bootstrap values are shown as percentages (based on 1,000 replicates). Saccharomyces cerevisiae CYP61 was used to root the tree. Zm, Zea mays; Sb, Sorghum bicolor; Bradi, Brachypodium distachyon; Ta, Triticum aestivum; Hv, Hordeum vulgare; Os, Oryza sativa; Le, Lycopersicum esculentum; Sotub, Solanum tuberosum; Nt, Nicotiana tabacum; Medtr, Medicago truncatula; Phvul, Phaseolus vulgaris; Glyma, Glycine max; At, Arabidopsis thaliana; Sc, Saccharomyces cerevisiae.
Paper: Maize Zmcyp710a8 Mutant as a Tool to Decipher the Function of Stigmasterol in Plant Metabolism. Siddique I. Aboobucker, et al. Front Plant Sci. 2021;12:732216. PMC8597121, F1
Pathway figure: Maize Zmcyp710a8 Mutant as a Tool to Decipher the Function of Stigmasterol in Plant Metabolism
